Pathway: pentose and glucuronate interconversion
Organism: Bacteroides fragilis (strain ATCC 25285 / DSM 2151 / CCUG 4856 / JCM 11019 / LMG 10263 / NCTC 9343 / Onslow / VPI 2553 / EN-2)

Class: Carbohydrate metabolism

Member: Uronate isomerase, gene uxaC (BF2382), UniProt Q5LCT3, EC 5.3.1.12
  D-glucuronate = D-fructuronate [RHEA:13049]
  aldehydo-D-galacturonate = keto-D-tagaturonate [RHEA:27702]
  Evidence for the pathway: by sequence model
Member: Mannonate dehydratase, gene uxuA (BF0142), UniProt Q5LIV6, EC 4.2.1.8
  D-mannonate = 2-dehydro-3-deoxy-D-gluconate + H2O [RHEA:20097]
  Cofactors: Fe(2+), Mn(2+)
  Evidence for the pathway: by sequence model
